MNXR140617: reaction in the MetaNetX namespace

Reaction: 4'-hydroxyechinenone (MNXM1368195) + Acceptor (MNXM8975) = a reduced two electron carrier (MNXM36) + canthaxanthin (MNXM3938)
Not balanced or not checked.
Compounds:
- 4'-hydroxyechinenone (MNXM1368195; chebi:140610), C40H54O2, charge 0, SMILES CC1=C(/C=C/C(C)=C/C=C/C(C)=C/C=C/C=C(C)/C=C/C=C(C)/C=C/C2=C(C)C(O)CCC2(C)C)C(C)(C)CCC1=O
- Acceptor (MNXM8975; keggC:C00028)
- a reduced two electron carrier (MNXM36; metacycM:Donor-H2), H4*, charge 0, SMILES [H][*]([H])([H])[H]
- canthaxanthin (MNXM3938; chebi:3362), C40H52O2, charge 0, SMILES CC1=C(/C=C/C(C)=C/C=C/C(C)=C/C=C/C=C(C)/C=C/C=C(C)/C=C/C2=C(C)C(=O)CCC2(C)C)C(C)(C)CCC1=O
EC numbers: 1.1.99

The same reaction in each source database:
- MetaCyc RXN-16410: 4'-hydroxyechinenone + an oxidized electron carrier => canthaxanthin + a reduced two electron carrier
- ModelSEED rxn43265: Acceptor + 4'-hydroxyechinenone = Canthaxanthin + Donor-H2
